EC 2.3.1.189: mycothiol synthase

Reaction catalysed:
- 1D-myo-inositol 2-(L-cysteinylamino)-2-deoxy-alpha-D-glucopyranoside + acetyl-CoA = mycothiol + CoA + H(+)
Comments:
- This enzyme catalyzes the last step in the biosynthesis of mycothiol, the major thiol in most actinomycetes, including Mycobacterium.
- The enzyme is a member of a large family of GCN5-related N-acetyltransferases (GNATs).
- The enzyme has been purified from Mycobacterium tuberculosis H37Rv.
- Acetyl-CoA is the preferred CoA thioester but propionyl-CoA is also a substrate.
Class: Transferases (EC 2.-.-.-) > Acyltransferases (EC 2.3.-.-) > Transferring groups other than amino-acyl groups (EC 2.3.1.-)
Rhea reactions: 1D-myo-inositol 2-(L-cysteinylamino)-2-deoxy-alpha-D-glucopyranoside + acetyl-CoA = mycothiol + CoA + H(+) (RHEA:26172)

Swiss-Prot proteins (81 in 81 organisms):
- Acidimicrobium ferrooxidans (strain DSM 10331 / JCM 15462 / NBRC 103882 / ICP): mshD (C7M077)
- Acidothermus cellulolyticus (strain ATCC 43068 / DSM 8971 / 11B): mshD (A0LWI8)
- Actinosynnema mirum (strain ATCC 29888 / DSM 43827 / JCM 3225 / NBRC 14064 / NCIMB 13271 / NRRL B-12336 / IMRU 3971 / 101): mshD (C6WPR7)
- Amycolatopsis mediterranei (strain U-32): mshD (Q5EDG0)
- Arthrobacter sp. (strain FB24): mshD (A0JZC2)
- Beutenbergia cavernae (strain ATCC BAA-8 / DSM 12333 / CCUG 43141 / JCM 11478 / NBRC 16432 / NCIMB 13614 / HKI 0122): mshD (C5C246)
- Brachybacterium faecium (strain ATCC 43885 / DSM 4810 / JCM 11609 / LMG 19847 / NBRC 14762 / NCIMB 9860 / 6-10): mshD (C7MGB3)
- Catenulispora acidiphila (strain DSM 44928 / JCM 14897 / NBRC 102108 / NRRL B-24433 / ID139908): mshD (C7QKH8)
- Cellulomonas flavigena (strain ATCC 482 / DSM 20109 / BCRC 11376 / JCM 18109 / NBRC 3775 / NCIMB 8073 / NRS 134): mshD (D5UJR1)
- Clavibacter michiganensis subsp. michiganensis (strain NCPPB 382): mshD (A5CTZ8)
- Clavibacter sepedonicus (Clavibacter michiganensis subsp. sepedonicus): mshD (B0RAV5)
- Corynebacterium aurimucosum (strain ATCC 700975 / DSM 44827 / CIP 107346 / CN-1) (Corynebacterium nigricans): mshD (C3PIU4)
- Corynebacterium diphtheriae (strain ATCC 700971 / NCTC 13129 / Biotype gravis): mshD (Q6NFH9)
- Corynebacterium efficiens (strain DSM 44549 / YS-314 / AJ 12310 / JCM 11189 / NBRC 100395): mshD (Q8FMN5)
- Corynebacterium glutamicum (strain ATCC 13032 / DSM 20300 / JCM 1318 / BCRC 11384 / CCUG 27702 / LMG 3730 / NBRC 12168 / NCIMB 10025 / NRRL B-2784 / 534): mshD (Q8NMJ7)
- Corynebacterium glutamicum (strain R): mshD (A4QGX4)
- Corynebacterium jeikeium (strain K411): mshD (Q4JXC9)
- Corynebacterium kroppenstedtii (strain DSM 44385 / JCM 11950 / CIP 105744 / CCUG 35717): mshD (C4LH71)
- Corynebacterium urealyticum (strain ATCC 43042 / DSM 7109): mshD (B1VII5)
- Frankia alni (strain DSM 45986 / CECT 9034 / ACN14a): mshD (Q0RS64)
- Frankia casuarinae (strain DSM 45818 / CECT 9043 / HFP020203 / CcI3): mshD (Q2JFW4)
- Geodermatophilus obscurus (strain ATCC 25078 / DSM 43160 / JCM 3152 / CCUG 61914 / KCC A-0152 / KCTC 9177 / NBRC 13315 / NRRL B-3577 / G-20): mshD (D2S4P5)
- Gordonia bronchialis (strain ATCC 25592 / DSM 43247 / BCRC 13721 / JCM 3198 / KCTC 3076 / NBRC 16047 / NCTC 10667) (Rhodococcus bronchialis): mshD (D0L3V5)
- Jonesia denitrificans (strain ATCC 14870 / DSM 20603 / BCRC 15368 / CIP 55.134 / JCM 11481 / NBRC 15587 / NCTC 10816 / Prevot 55134) (Listeria denitrificans): mshD (C7R1N6)
- Kineococcus radiotolerans (strain ATCC BAA-149 / DSM 14245 / SRS30216): mshD (A6W6C7)
- Kocuria rhizophila (strain ATCC 9341 / DSM 348 / NBRC 103217 / DC2201): mshD (B2GI63)
- Kribbella flavida (strain DSM 17836 / JCM 10339 / NBRC 14399): mshD (D2Q187)
- Kytococcus sedentarius (strain ATCC 14392 / DSM 20547 / JCM 11482 / CCUG 33030 / NBRC 15357 / NCTC 11040 / CCM 314 / 541) (Micrococcus sedentarius): mshD (C7NK43)
- Micrococcus luteus (strain ATCC 4698 / DSM 20030 / JCM 1464 / CCM 169 / CCUG 5858 / IAM 1056 / NBRC 3333 / NCIMB 9278 / NCTC 2665 / VKM Ac-2230) (Micrococcus lysodeikticus): mshD (C5CC88)
- Mycobacterium avium (strain 104): mshD (A0QAU8)
- Mycobacterium bovis (strain ATCC BAA-935 / AF2122/97): mshD (Q7U173)
- Mycobacterium bovis (strain BCG / Pasteur 1173P2): mshD (A1KGV2)
- Mycobacterium bovis (strain BCG / Tokyo 172 / ATCC 35737 / TMC 1019): mshD (C1ALF4)
- Mycobacterium leprae (strain Br4923): mshD (B8ZSU0)
- Mycobacterium leprae (strain TN): mshD (Q9CBC9)
- Mycobacterium marinum (strain ATCC BAA-535 / M): mshD (B2HH13)
- Mycobacterium sp. (strain JLS): mshD (A3Q695)
- Mycobacterium sp. (strain KMS): mshD (A1ULU4)
- Mycobacterium sp. (strain MCS): mshD (Q1B3A6)
- Mycobacterium tuberculosis (strain ATCC 25177 / H37Ra): mshD (A5U0K8)
- Mycobacterium tuberculosis (strain ATCC 25618 / H37Rv): mshD (P9WJM7)
- Mycobacterium tuberculosis (strain CDC 1551 / Oshkosh): mshD (P9WJM6)
- Mycobacterium tuberculosis (strain F11): mshD (A5WKI8)
- Mycobacterium tuberculosis (strain KZN 1435 / MDR): mshD (C6DVC4)
- Mycobacterium ulcerans (strain Agy99): mshD (A0PLC7)
- Mycobacteroides abscessus (strain ATCC 19977 / DSM 44196 / CCUG 20993 / CIP 104536 / JCM 13569 / NCTC 13031 / TMC 1543 / L948) (Mycobacterium abscessus): mshD (B1MI19)
- Mycolicibacterium gilvum (strain PYR-GCK) (Mycobacterium gilvum (strain PYR-GCK)): mshD (A4T7H0)
- Mycolicibacterium paratuberculosis (strain ATCC BAA-968 / K-10) (Mycobacterium paratuberculosis): mshD (Q743D5)
- Mycolicibacterium smegmatis (strain ATCC 700084 / mc(2)155) (Mycobacterium smegmatis): mshD (A4ZHT6)
- Mycolicibacterium vanbaalenii (strain DSM 7251 / JCM 13017 / BCRC 16820 / KCTC 9966 / NRRL B-24157 / PYR-1) (Mycobacterium vanbaalenii): mshD (A1TFB7)
- Nakamurella multipartita (strain ATCC 700099 / DSM 44233 / CIP 104796 / JCM 9543 / NBRC 105858 / Y-104) (Microsphaera multipartita): mshD (C8XA55)
- Nocardia farcinica (strain IFM 10152): mshD (Q5Z297)
- Nocardioides sp. (strain ATCC BAA-499 / JS614): mshD (A1SPL0)
- Nocardiopsis dassonvillei (strain ATCC 23218 / DSM 43111 / CIP 107115 / JCM 7437 / KCTC 9190 / NBRC 14626 / NCTC 10488 / NRRL B-5397 / IMRU 509) (Actinomadura dassonvillei): mshD (D7AWZ7)
- Paenarthrobacter aurescens (strain TC1): mshD (A1R8Y2)
- Parafrankia sp. (strain EAN1pec): mshD (A8LDL3)
- Propionibacterium freudenreichii subsp. shermanii (strain ATCC 9614 / DSM 4902 / CIP 103027 / NCIMB 8099 / CIRM-BIA1): mshD (D7GG24)
- Pseudarthrobacter chlorophenolicus (strain ATCC 700700 / DSM 12829 / CIP 107037 / JCM 12360 / KCTC 9906 / NCIMB 13794 / A6) (Arthrobacter chlorophenolicus): mshD (B8HD44)
- Renibacterium salmoninarum (strain ATCC 33209 / DSM 20767 / JCM 11484 / NBRC 15589 / NCIMB 2235): mshD (A9WNI5)
- Rhodococcus erythropolis (strain PR4 / NBRC 100887): mshD (C0ZP17)
- Rhodococcus jostii (strain RHA1): mshD (Q0S740)
- Rhodococcus opacus (strain B4): mshD (C1ATC6)
- Rothia mucilaginosa (strain DY-18) (Stomatococcus mucilaginosus): mshD (D2NRH2)
- Saccharomonospora viridis (strain ATCC 15386 / DSM 43017 / JCM 3036 / CCUG 5913 / NBRC 12207 / NCIMB 9602 / P101) (Thermoactinomyces viridis): mshD (C7MRC4)
- Saccharopolyspora erythraea (strain ATCC 11635 / DSM 40517 / JCM 4748 / NBRC 13426 / NCIMB 8594 / NRRL 2338): mshD (A4FQD4)
- Salinispora arenicola (strain CNS-205): mshD (A8LYQ4)
- Salinispora tropica (strain ATCC BAA-916 / DSM 44818 / JCM 13857 / NBRC 105044 / CNB-440): mshD (A4X1M6)
- Sanguibacter keddieii (strain ATCC 51767 / DSM 10542 / NCFB 3025 / ST-74): mshD (D1BE23)
- Segniliparus rotundus (strain ATCC BAA-972 / CDC 1076 / CIP 108378 / DSM 44985 / JCM 13578): mshD (D6ZEJ5)
- Stackebrandtia nassauensis (strain DSM 44728 / CIP 108903 / NRRL B-16338 / NBRC 102104 / LLR-40K-21): mshD (D3Q4A8)
- Streptomyces avermitilis (strain ATCC 31267 / DSM 46492 / JCM 5070 / NBRC 14893 / NCIMB 12804 / NRRL 8165 / MA-4680): mshD (Q82G40)
- Streptomyces bingchenggensis (strain BCW-1): mshD (D7C376)
- Streptomyces coelicolor (strain ATCC BAA-471 / A3(2) / M145): mshD (Q9KZV0)
- Streptomyces griseus subsp. griseus (strain JCM 4626 / CBS 651.72 / NBRC 13350 / KCC S-0626 / ISP 5235): mshD (B1VS15)
- Streptomyces scabiei (strain 87.22): mshD (C9ZFL1)
- Streptosporangium roseum (strain ATCC 12428 / DSM 43021 / JCM 3005 / KCTC 9067 / NCIMB 10171 / NRRL 2505 / NI 9100): mshD (D2B7W7)
- Thermobifida fusca (strain YX): mshD (Q47LA0)
- Thermobispora bispora (strain ATCC 19993 / DSM 43833 / CBS 139.67 / JCM 10125 / KCTC 9307 / NBRC 14880 / R51): mshD (D6Y4C5)
- Thermomonospora curvata (strain ATCC 19995 / DSM 43183 / JCM 3096 / KCTC 9072 / NBRC 15933 / NCIMB 10081 / Henssen B9): mshD (D1A4F4)
- Tsukamurella paurometabola (strain ATCC 8368 / DSM 20162 / CCUG 35730 / CIP 100753 / JCM 10117 / KCTC 9821 / NBRC 16120 / NCIMB 702349 / NCTC 13040) (Corynebacterium paurometabolum): mshD (D5UXA4)
- Xylanimonas cellulosilytica (strain DSM 15894 / JCM 12276 / CECT 5975 / KCTC 9989 / LMG 20990 / NBRC 107835 / XIL07): mshD (D1BV84)
